Complex: CDC37-HSP90AA1-MAPK1-MAPK3-MAPK11 complex
Species: Homo sapiens
Database: CORUM
Description: Hsp90 and its co-chaperone Cdc37 form a protein complex with Erk1/2 and p38 to regulate their kinase activity. These results suggest that Hsp90 regulates human sperm capacitation via the Erk1/2 and p38 MAPK signaling pathways (PMID:33663544).
Synonyms: HSP90-CDC37-ERK1-ERK2-p38 complex
Functions: protein kinase activity; sperm capacitation
Cell line: sperm
Purification: coimmunoprecipitation
Reference: PMID 33663544

Subunits (5):
- CDC37 (cell division cycle 37, HSP90 cochaperone): Hsp90 co-chaperone Cdc37
- MAPK11 (mitogen-activated protein kinase 11): Mitogen-activated protein kinase 11
- MAPK1 (mitogen-activated protein kinase 1): Mitogen-activated protein kinase 1
- MAPK3 (mitogen-activated protein kinase 3): Mitogen-activated protein kinase 3
- HSP90AA1 (heat shock protein 90 alpha family class A member 1): Heat shock protein HSP 90-alpha
